Predicted human protein complexes, hu.MAP 2.0, confidence level 4 of 5 (1 is the highest)

Complex 00883: TDRD3, FMR1
Complex 00887: ARHGAP39, CNKSR3, SAMD10, SAMD12, VCPIP1
Complex 00890: ALDH7A1, XRCC4
Complex 00896: DDX54, NOL12, DDX50
Complex 00900: BCORL1, KDM2B, PCGF6, PCGF1, PCGF5, RING1, RNF2, YAF2, BMI1, FBRS, RYBP, BCOR
Complex 00904: TMEM130, TRIM23, NME8, GIP
Complex 00907: TEX264, CDKAL1, ESYT1, VRK2, PREB
Complex 00909: SERPINE2, PLAU
Complex 00913: APOBEC3B, HNRNPCL1, YTHDC1, ELAVL2, ELAVL3
Complex 00914: MTCL3, SMR3B, UBTD2, NRBF2, GALT
Complex 00916: CLIC4, ENSA
Complex 00919: AKR1A1, ANXA4, MPST
Complex 00921: BASP1, FLNB
Complex 00923: AGTRAP, SCAMP1, DIAPH3, CRLF3, ENPP6
Complex 00924: RNF167, RABL6, AP3B2, AP3M2, AP3M1, AP3B1, AP3S1, AP3D1, EDA
Complex 00928: PHF14, TCF20, FKBP9, RAI1
Complex 00931: SLC13A2, EIF2B2, UBA52, ZNRF4, KLK3
Complex 00935: TMC7, CIB1
Complex 00940: TNFRSF13B, CHCHD10, ZNF579, ZNF646, RBM26, BNC2
Complex 00941: TINAGL1, HSPG2, RENBP
Complex 00948: HNRNPDL, PABPC1L, ZCCHC3, PARP12, MKRN2, PAIP1
Complex 00950: DOCK11, HSPA14, OTUD6B, NFAM1, MCTS1, DENR
Complex 00955: QDPR, GDA
Complex 00957: U2SURP, CHERP
Complex 00960: HSP90B1, LONP2, GANAB, CBX3, OS9
Complex 00966: TAP2, TAP1
Complex 00967: DAB2IP, CLIP1, RFPL1, CADPS, RFPL3
Complex 00969: MTMR2, SBF2
Complex 00973: SLC6A9, UPK1A, FZD1
Complex 00978: NEURL4, HERC2, DBNL, FGD6
Complex 00980: TRAF6, IRAK2
Complex 00985: RNF166, HECTD2, PARP11
Complex 00987: FAM83D, ATP23, BACH1, MAFK, MAFB, HMMR
Complex 00989: CCDC32, ASAH1, AAGAB, AP1S3
Complex 00990: GART, DIS3
Complex 00993: DIRAS3, NAP1L1
Complex 00997: TMEM200A, BET1L
Complex 01000: ZSWIM2, LAMA4, BCAM, MCAM
Complex 01003: PKMYT1, CDKN1B, CCNE1, CKS1B, CCNB2, CCNB1, CCNA2, GMNN, CDT1, SKP2, CDK1, CKS2, RBL2, RBL1, CDK2
Complex 01007: TMEM209, NUP188, NUP205, NUP107, NUP93